Pathway figure: Integrated signaling networks connecting environmental cues with fruit ripening through phosphorylation cascades
Paper: Protein post-translational modifications: key switches coordinating fruit ripening regulatory networks. Xiaojing Li, et al. Hortic Res. 2026 Mar;13(3). PMC13034037, F2

Caption: Integrated signaling networks connecting environmental cues with fruit ripening through phosphorylation cascades. Environmental inputs including dark/light transitions, ethylene signaling, temperature fluctuations, and ABA accumulation activate complex kinase networks that regulate fruit development. MAPK cascades involving MdMPK4-14G/06G, MaMPK3, and SlMPK6 phosphorylate downstream transcription factors and metabolic enzymes. Key regulatory modules include the LcSnRK1α pathway controlling energy homeostasis, ClSnRK2.3 regulating sugar accumulation, and FaSnRK2.6 modulating anthocyanin biosynthesis. Calcium-dependent kinases (CDPKs) such as PbCPK28 and FaRIPK1 integrate calcium signals with sugar transport and ABA signaling. The network converges on multiple physiological outputs: chlorophyll degradation, anthocyanin accumulation, fruit softening, pathogenesis-related gene transcription, sugar accumulation, ABA biosynthesis, and ROS scavenging. This integrated signaling framework enables precise temporal control of ripening progression in response to developmental and environmental cues
